Relations of Homo sapiens KIF14 in Comparative Toxicogenomics Database, through Pathway Commons
Pathway Commons computed the links between genes from records about chemicals. Many just mean that two genes share a chemical or a treatment in the cited papers.

KIF14 has its expression controlled by ESR1 [PMID 18310284]; ESR2 [PMID 18310284].
KIF14 has its state changed by AQP7 [PMID 11972053, 32406909]; AQP9 [PMID 11972053, 19341753, 32406909]; AS3MT [PMID 28537708, 32406909]; CTSL [PMID 23968587, 32406909]; GSTO1 [PMID 16930657, 32406909]; PNP [PMID 12928150, 19248796, 32406909]; SLCO1B1 [PMID 16479312, 32406909].
KIF14 is affected by (-)-epigallocatechin 3-gallate [PMID 22079256]; 17beta-estradiol [PMID 16474171, 19167446]; 2,3,7,8-tetrachlorodibenzodioxine [PMID 20106945, 21632981, 22574217, 33387578]; 2-palmitoylglycerol [PMID 37199045]; 5-fluorouracil [PMID 34151400]; Enterolactone [PMID 19167446]; FR900359 [PMID 37730182]; N-Nitrosopyrrolidine [PMID 32234424]; N-methyl-4-phenylpyridinium [PMID 24810058]; Resveratrol [PMID 19167446]; S-(1,2-dichlorovinyl)-L-cysteine [PMID 35811015]; aflatoxin B1 [PMID 20106945, 27153756, 32234424]; all-trans-retinoic acid [PMID 33167477]; antimycin A [PMID 33512557]; aristolochic acid A [PMID 33212167]; arsenite(3-) [PMID 32406909]; azoxystrobin [PMID 33512557]; benzo[a]pyrene diol epoxide I [PMID 19150397, 20018196, 20382639]; bis(2-chloroethyl) sulfide [PMID 25102026]; bisphenol A [PMID 16474171, 29275510, 31601247, 32145629]; butanal [PMID 26079696]; cadmium atom [PMID 24376830]; calcitriol [PMID 21592394]; cisplatin [PMID 21858171, 27594783]; cobalt dichloride [PMID 19376846].
KIF14 is affected by coumestrol [PMID 18310284, 19167446]; cyclosporin A [PMID 20106945, 21632981, 25562108]; diallyl trisulfide [PMID 34995734]; disodium selenite [PMID 24383545]; doxorubicin [PMID 30031762]; folic acid [PMID 24657277]; formaldehyde [PMID 23649840]; fulvestrant [PMID 31601247]; genistein [PMID 16474171]; irinotecan [PMID 18927307]; ivermectin [PMID 32959892]; leflunomide [PMID 28988120]; lucanthone [PMID 21148553]; methotrexate [PMID 24657277]; methyl methanesulfonate [PMID 23649840, 26011545]; nickel atom [PMID 25583101]; palbociclib [PMID 22869556]; paracetamol [PMID 22230336, 34724096]; perfluorononanoic acid [PMID 32588087]; perfluorooctanoic acid [PMID 36326898]; piroxicam [PMID 21858171]; polychlorobiphenyl [PMID 16474171]; potassium chromate [PMID 22079256]; progesterone [PMID 21795739]; propanal [PMID 26079696].
KIF14 is affected by quercetin [PMID 21632981]; ribonucleotide; rotenone [PMID 33512557]; silicon dioxide [PMID 34973136]; sodium arsenite [PMID 29301061]; sulforaphane [PMID 31838189]; sulindac [PMID 11906190]; sunitinib [PMID 31533062]; testosterone [PMID 21592394, 33359661]; triclosan [PMID 30510588]; troglitazone [PMID 19140230]; tunicamycin [PMID 33545341]; valproic acid [PMID 28001369].
KIF14 is in a complex with G3BP1.